Triacylglycerol (18:1(11Z)/18:1(9Z)/18:4(5Z,9Z,12Z,15Z)) (cpd30592) in ModelSEED biochemistry

Formed in:
- 1,2-Diacyl-sn-glycerol (1-(11Z)-octadecenoyl,2-(9Z)-octadecenoyl, 18:1(11Z)/18:1(9Z)) + coniferonyl-coa <=> CoA + Triacylglycerol (18:1(11Z)/18:1(9Z)/18:4(5Z,9Z,12Z,15Z)) (rxn34828)
Consumed in:
- H2O + Triacylglycerol (18:1(11Z)/18:1(9Z)/18:4(5Z,9Z,12Z,15Z)) <=> 1,2-Diacyl-sn-glycerol (1-(11Z)-octadecenoyl,2-(9Z)-octadecenoyl, 18:1(11Z)/18:1(9Z)) + coniferonic acid (18:4(5Z,9Z,12Z,15Z)) (rxn35122)